N(7)-methylguanine-tRNA biosynthesis in Pasteurella multocida (strain Pm70)

Class: tRNA modification

Member: tRNA (guanine-N(7)-)-methyltransferase, gene trmB (PM1317), UniProt Q9CLC2, EC 2.1.1.33
  guanosine(46) in tRNA + S-adenosyl-L-methionine = N(7)-methylguanosine(46) in tRNA + S-adenosyl-L-homocysteine [RHEA:42708]
  Evidence for the pathway: by sequence model
